Schematic representation of the differentially expressed genes and how they are induced upon injection by (A) pristane or (B) phytol
Arthritis suppression by NADPH activation operates through an interferon-β pathway. Peter Olofsson, et al. BMC Biol. 2007;5:19-19. PMC1884140, Figure 11

Schematic representation of the differentially expressed genes and how they are induced upon injection by (A) pristane or (B) phytol. The molecular pathway that is shared between the arthritis resistant DA.Ncf1E3 rat strain and the arthritis treatment achieved with phytol is the Ifn-β-dependent pathway, which results in the upregulation of Best5, Irf7, Ifit3, Oas1 and Mx2. The inflammatory arthritis that is induced by an injection with pristane is characterized by increased expression of the Ifnγ-connected signature genes Ass, Cxcl9 and Mmp12, which potentially could be used as molecular markers for an initiating inflammatory response. As this pathway is also induced by pristane in the DA.Ncf1E3 strain this upregulation per se does not cause arthritis. Most important in this mechanism is how administration of phytol induces arthritis protection via the Ifn-β-regulated pathway in the arthritis-susceptible DA rats.

Text mining of the figure suggests these Homo sapiens genes: IFNG, MX2, OASL, OAS1, IFIT3, IRF7, MMP12
